Organism: Glycine max (Soybean) (Glycine hispida)

Member: Seed linoleate 13S-lipoxygenase-1, gene LOX1.1, UniProt P08170, EC 1.13.11.12
  (9Z,12Z)-octadecadienoate + O2 = (13S)-hydroperoxy-(9Z,11E)-octadecadienoate [RHEA:22780] PMID:16157595, PMID:2492826
  (9Z,12Z,15Z)-octadecatrienoate + O2 = (13S)-hydroperoxy-(9Z,11E,15Z)-octadecatrienoate [RHEA:34495] PMID:16157595, PMID:2492826
  (4Z,7Z,10Z,13Z,16Z,19Z)-docosahexaenoate + O2 => (17S)-hydroperoxy-(4Z,7Z,10Z,13Z,15E,19Z)-docosahexaenoate [RHEA:50840] PMID:19324874
  (4Z,7Z,10Z,13Z,16Z)-docosapentaenoate + O2 => (17S)-hydroperoxy-(4Z,7Z,10Z,13Z,15E)-docosapentaenoate [RHEA:50828] PMID:19324874
  (7Z,10Z,13Z,16Z,19Z)-docosapentaenoate + O2 => 17-hydroperoxy-(7Z,10Z,13Z,15E,19Z)-docosapentaenoate [RHEA:50832] PMID:19324874
  Cofactors: Fe cation
  Location: Cytoplasm
  Evidence for the pathway: by sequence model
Member: Seed linoleate 9S-lipoxygenase-2, gene LOX1.2, UniProt P09439, EC 1.13.11.58
  (9Z,12Z)-octadecadienoate + O2 = (9S)-hydroperoxy-(10E,12Z)-octadecadienoate [RHEA:30291]
  Cofactors: Fe cation
  Location: Cytoplasm
  Function: Plant lipoxygenase may be involved in a number of diverse aspects of plant physiology including growth and development, pest resistance, and senescence or responses to wounding. It catalyzes the hydroperoxidation of lipids containing a cis,cis-1,4-pentadiene structure.
  Evidence for the pathway: by sequence model
Member: Seed linoleate 9S-lipoxygenase-3, gene LOX1.3, UniProt P09186, EC 1.13.11.58
  (9Z,12Z)-octadecadienoate + O2 = (9S)-hydroperoxy-(10E,12Z)-octadecadienoate [RHEA:30291]
  Cofactors: Fe cation
  Location: Cytoplasm
  Evidence for the pathway: by sequence model
Member: Seed linoleate 9S-lipoxygenase, gene LOX1.4, UniProt P24095, EC 1.13.11.58
  (9Z,12Z)-octadecadienoate + O2 = (9S)-hydroperoxy-(10E,12Z)-octadecadienoate [RHEA:30291]
  Cofactors: Fe cation
  Location: Cytoplasm
  Function: Plant lipoxygenase may be involved in a number of diverse aspects of plant physiology including growth and development, pest resistance, and senescence or responses to wounding. It catalyzes the hydroperoxidation of lipids containing a cis,cis-1,4-pentadiene structure.
  Evidence for the pathway: by sequence model
Member: Linoleate 9S-lipoxygenase-4, gene LOX1.5, UniProt P38417, EC 1.13.11.58
  (9Z,12Z)-octadecadienoate + O2 = (9S)-hydroperoxy-(10E,12Z)-octadecadienoate [RHEA:30291]
  Cofactors: Fe cation
  Location: Cytoplasm
  Function: Plant lipoxygenase may be involved in a number of diverse aspects of plant physiology including growth and development, pest resistance, and senescence or responses to wounding. It catalyzes the hydroperoxidation of lipids containing a cis,cis-1,4-pentadiene structure.
  Evidence for the pathway: by sequence model

Pathway: oxylipin biosynthesis (lipid metabolism) in Glycine max (Soybean) (Glycine hispida).
